MNXR168900: sphingolipid 10-desaturase

Reaction: 2 Fe(II)-[cytochrome b5] + a (4E,8E)-4-sphinga-4,8-dienine ceramide + O2 = 2 Fe(III)-[cytochrome b5] + an N-acyl-(4E,8E,10E)-sphingatrienine + 2 H2O
Not balanced or not checked.
Compounds:
- Fe(II)-[cytochrome b5] (MNXM1090125; rheaG:10438)
- a (4E,8E)-4-sphinga-4,8-dienine ceramide (MNXM146246; chebi:85953), C19H34NO3*, charge 0, SMILES [*]C(=O)N[C@@H](CO)[C@H](O)/C=C/CC/C=C/CCCCCCCCC
- O2 (MNXM735438; chebi:15379), O2, charge 0, SMILES O=O
- Fe(III)-[cytochrome b5] (MNXM1090126; rheaG:10439)
- an N-acyl-(4E,8E,10E)-sphingatrienine (MNXM149122; chebi:86294), C19H32NO3*, charge 0, SMILES [*]C(=O)N[C@@H](CO)[C@H](O)/C=C/CC/C=C/C=C/CCCCCCC
- H2O (WATER; mnx:WATER), H2O, charge 0, SMILES [H]O[H]
EC numbers: 1.14.19.19 (sphingolipid 10-desaturase)

The same reaction in each source database:
- Rhea 46548: a (4E,8E)-4-sphinga-4,8-dienine ceramide + 2 Fe(II)-[cytochrome b5] + O2 + 2 H(+) = an N-acyl-(4E,8E,10E)-sphingatrienine + 2 Fe(III)-[cytochrome b5] + 2 H2O
